Epigenetic regulation of energy metabolism in obesity
Epigenetic regulation of energy metabolism in obesity. Wei Gao, et al. J Mol Cell Biol. 2021 Jul;13(7):480-499. PMC8530523, F3

Metabolites as cofactors of the epigenetic machinery. The activity of epigenetic factors is regulated at multiple levels including transcription, translation, and post-translational modifications. It is increasingly recognized that small-molecule metabolites such as acetyl-CoA, SAM, NAD+, FAD, and α-KG serve as essential cofactors to modulate epigenetic factor activity. These metabolites are therefore regarded as metabolic sensors for programing pathway network of energy metabolism. Metabolic cofactors are produced in respective metabolic pathways, which participate in epigenetic modification processes through enzymes. Epigenetic modifications can be assessed by detecting relevant metabolic cofactors, which can be interfered with by targeting the regulation of metabolic cofactor expression.

Text mining of the figure suggests these Homo sapiens genes: SIRT1, SIRT6, OGT
